A compound

[Properties]
* Formula: C10H18O2
* Exact mass: 170.1307
* Mol weight: 170.25

[Reactions]
* this compound + 2 NADP+ <=> (6E)-8-Oxogeranial + 2 NADPH + 2 H+ (R08499, EC 1.1.1.324)
* Geraniol + [Reduced NADPH---hemoprotein reductase] + Oxygen <=> this compound + [Oxidized NADPH---hemoprotein reductase] + H2O (R08785, EC 1.14.14.83)
* this compound + NADP+ <=> (6E)-8-Hydroxygeranial + NADPH + H+ (R09926, EC 1.1.1.324)
* this compound + NADP+ <=> (6E)-8-Oxogeraniol + NADPH + H+ (R09928, EC 1.1.1.324)

[Pathways]
* Monoterpenoid biosynthesis (map00902)
* Metabolic pathways (map01100)
* Biosynthesis of secondary metabolites (map01110)

[Classification]
* Lipids > PR  Prenol lipids > PR01 Isoprenoids > PR0102 C10 isoprenoids (monoterpenes) > PR010201 Acyclic monoterpenoids
* Phytochemical compounds > Terpenoids > Monoterpenoids (C10) > Linear monoterpenes

The compound described above: (6E)-8-Hydroxygeraniol
KEGG compound C17621
Also called: 10-Hydroxygeraniol; 8-Hydroxygeraniol

[Cross-references]
* PubChem: 96023965
* ChEBI: 64235
* J-GLOBAL: J37.635C
